Reaction catalysed:
- an L-alpha-amino acid + O2 + H2O = a 2-oxocarboxylate + H2O2 + NH4(+)
Rhea reactions: an L-alpha-amino acid + O2 + H2O = a 2-oxocarboxylate + H2O2 + NH4(+) (RHEA:13781)
Cofactors recorded on its proteins: FAD (66), FMN (1)
Pathways recorded on its proteins:
- Amino-acid degradation; L-tryptophan degradation via pyruvate pathway (3)

Swiss-Prot proteins (67 in 62 organisms):
- Agkistrodon laticinctus (Broad-banded copperhead) (Agkistrodon contortrix laticinctus): P0CC16
- Amanita phalloides (Death cap): D2KKB4
- Aplysia californica (California sea hare): Q6IWZ0
- Aplysia dactylomela (Spotted sea hare): P86163
- Bacillus subtilis (strain 168): yobN (O34363)
- Bitis gabonica (Gaboon adder) (Gaboon viper): Q6T627
- Bothriechis schlegelii (Eyelash palm pitviper): A0A024BTN9
- Bothrops alternatus (Urutu) (Rhinocerophis alternatus): P0DI86
- Bothrops atrox (Barba amarilla) (Fer-de-lance): P0CC17
- Bothrops cotiara (Cotiara) (Rhinocerophis cotiara): P0DMG8
- Bothrops fonsecai (Fonseca's lancehead) (Rhinocerophis fonsecai): P0DMG9
- Bothrops insularis (Golden lancehead) (Lachesis insularis): P0DI87
- Bothrops jararaca (Jararaca) (Bothrops jajaraca): P0DI88
- Bothrops jararacussu (Jararacussu): Q6TGQ9, P0DV78
- Bothrops leucurus (Whitetail lancehead): P0DI89
- Bothrops marajoensis (Marajo lancehead): P0CJ40
- Bothrops mattogrossensis (Pitviper) (Bothrops neuwiedi mattogrossensis): B3EWI9
- Bothrops moojeni (Lance-headed viper) (Caissaca): Q6TGQ8
- Bothrops pauloensis (Neuwied's lancehead) (Bothrops neuwiedi pauloensis): B5AR80
- Bothrops pictus (Desert lancehead): X2L4E2
- Bothrops pirajai (Piraja's lancehead): P0C2D1
- Bungarus fasciatus (Banded krait) (Pseudoboa fasciata): A8QL52
- Bungarus multicinctus (Many-banded krait): A8QL51
- Calloselasma rhodostoma (Malayan pit viper) (Agkistrodon rhodostoma): P81382
- Cerastes cerastes (Horned desert viper): X2JCV5, P0DQH9
- Crotalus adamanteus (Eastern diamondback rattlesnake): F8S0Z5, O93364
- Crotalus atrox (Western diamondback rattlesnake): P56742
- Crotalus durissus cumanensis (South American rattlesnake): K9N7B7
- Crotalus durissus terrificus (South American rattlesnake): C0HJE7
- Daboia russelii (Russel's viper) (Vipera russelii): P86535, P0DI90, G8XQX1
- Daboia siamensis (Eastern Russel's viper) (Daboia russelii siamensis): Q4F867
- Deinagkistrodon acutus (Hundred-pace snake) (Agkistrodon acutus): P0DI85
- Demansia vestigiata (Lesser black whip snake) (Demansia atra): A6MFL0
- Dictyostelium discoideum (Social amoeba): DDB_G0291301 (Q54EW2)
- Echis ocellatus (Ocellated saw-scaled viper): B5U6Y8
- Eristicophis macmahoni (Leaf-nosed viper): P0C2D3
- Gloydius blomhoffii (Mamushi) (Agkistrodon halys blomhoffi): Q90W54
- Gloydius halys (Chinese water mocassin) (Agkistrodon halys): Q6STF1
- Hebeloma cylindrosporum: S4S6Z0
- Homo sapiens (Human): IL4I1 (Q96RQ9)
- Lachesis muta (South American bushmaster): J7H670
- Macrovipera lebetinus (Levantine viper) (Vipera lebetina): P81375
- Micrurus mipartitus (Red-tailed coral snake): A0A2U8QPE6
- Mus musculus (Mouse): Il4i1 (O09046)
- Mus spretus (Western Mediterranean mouse) (Mus musculus spretus): Il4i1 (O08615)
- Naja atra (Chinese cobra): A8QL58
- Naja kaouthia (Monocled cobra) (Naja siamensis): P0C2D4
- Naja oxiana (Central Asian cobra) (Oxus cobra): P0DI91
- Neurospora crassa (strain ATCC 24698 / 74-OR23-1A / CBS 708.71 / DSM 1257 / FGSC 987): lox (P23623)
- Notechis scutatus scutatus (Eastern tiger snake) (Naja scutata scutata): Q4JHE2
- Ophiophagus hannah (King cobra) (Naja hannah): P81383
- Oxyuranus scutellatus scutellatus (Australian taipan) (Coastal taipan): Q4JHE3
- Protobothrops flavoviridis (Habu) (Trimeresurus flavoviridis): P0C2D5
- Protobothrops mucrosquamatus (Taiwan habu) (Trimeresurus mucrosquamatus): P0C2D6
- Pseudechis australis (Mulga snake) (King brown snake): Q4JHE1
- Rhodococcus opacus (Nocardia opaca): Q8VPD4
- Siganus canaliculatus (White-spotted spinefoot) (Chaetodon canaliculatus): P86810
- Sistrurus catenatus edwardsii (Desert massasauga) (Crotalophorus edwardsii): B0VXW0
- Trimeresurus purpureomaculatus (Mangrove pit viper) (Cryptelytrops purpureomaculatus): P0DPS2
- Trimeresurus stejnegeri (Chinese green tree viper) (Viridovipera stejnegeri): Q6WP39
- Vipera ammodytes ammodytes (Western sand viper): P0DI84
- Vipera berus berus (Common viper): P0C2D7

This is EC 1.4.3.2, L-amino-acid oxidase.
Other names: ophio-amino-acid oxidase
Class: Oxidoreductases (EC 1.-.-.-) > Acting on the CH-NH2 group of donors (EC 1.4.-.-) > With oxygen as acceptor (EC 1.4.3.-)
